BCO1 (Homo sapiens): relations recorded in Comparative Toxicogenomics Database
This database curates links between chemicals and genes. Its gene-to-gene pairs are inferred by rule, often only because both genes are linked to the same chemical, so the cited papers may not show a direct effect.

BCO1 has its expression controlled by NOG [PMID 27188386].
BCO1 is affected by 2,3,7,8-tetrachlorodibenzodioxine [PMID 22298810, 26377647, 34747641]; Arsenic Trioxide [PMID 15761015]; CGP 52608 [PMID 28238834]; N(alpha)-methyl-L-tryptophan [PMID 31054353]; Ro 41-5253 [PMID 16186334]; aflatoxin B1 [PMID 27153756]; all-trans-retinoic acid [PMID 16186334]; benzo[a]pyrene [PMID 20127859, 27901495, 32234424]; beta-carotene [PMID 16186334]; bis(2-ethylhexyl) phthalate [PMID 31163220]; bisphenol A [PMID 22576693, 26063408, 30816183, 32145629, 32528016, 35598417]; butanal [PMID 26079696]; dorsomorphin [PMID 27188386]; entinostat [PMID 26272509, 27188386]; mercury dibromide [PMID 26272509, 27188386]; methylmercury chloride [PMID 26272509, 28001369]; p-chloromercuribenzoic acid [PMID 26272509]; paracetamol [PMID 22230336]; perfluorooctane-1-sulfonic acid [PMID 25812627]; perfluorooctanoic acid [PMID 25812627]; phenylmercury acetate [PMID 26272509, 27188386]; silicon dioxide [PMID 25895662]; trichostatin A [PMID 24935251, 26272509, 27188386]; valproic acid [PMID 23179753, 24383497, 24535564, 26272509, 27188386, 28001369 and 1 more].
BCO1 is in a complex with RORA.